Kinase: Prkd1 (protein kinase D1)
Organism: Rattus norvegicus
Source: PhosphoSitePlus kinase-substrate dataset
Notation: residue and position, then seven residues on each side, with modifiable residues in lower case

Substrates (8):
- Cdh2 (cadherin 2): S871 GSTAGsLssLNSSSS in CADH_Y-type_LIR (in vivo, human kinase); S872 STAGsLssLNSSSSG in CADH_Y-type_LIR (in vivo, human kinase); S869 GSGSTAGsLssLNSS in CADH_Y-type_LIR (in vivo, human kinase); S871 GSTAGsLssLNSSSS in CADH_Y-type_LIR (in vivo and in vitro); S872 STAGsLssLNSSSSG in CADH_Y-type_LIR (in vivo and in vitro); S869 GSGSTAGsLssLNSS in CADH_Y-type_LIR (in vivo and in vitro)
- Dnm1l (dynamin 1-like): S656 VPVARKLsAREQRDC (in vivo)
- Drd1 (dopamine receptor D1): S421 EKLSPALsVILDYDt (in vivo and in vitro, human kinase)
- Kidins220 (kinase D-interacting substrate 220): S918 RTITRQMsFDLTKLL in KAP_NTPase (in vivo and in vitro, human kinase)
- Oxtr (oxytocin receptor): S261 AALARVSsVKLISKA in 7tm_1 (in vivo and in vitro, human kinase)
- Prkd1 (protein kinase D1): S748 GEKsFRRsVVGTPAY in Pkinase (in vivo, human kinase); S916 KALSERVsIL_____ (in vivo, human kinase); S744 ARIIGEKsFRRsVVG in Pkinase (in vivo, human kinase); S916 KALSERVsIL_____ (in vivo and in vitro)
- Tnni3 (troponin I3, cardiac type): S23 PAPVRRRssANYRAY in Troponin-I_N (in vitro, human kinase); S24 APVRRRssANYRAYA in Troponin-I_N (in vitro, human kinase); S23 PAPVRRRssANYRAY in Troponin-I_N (in vivo and in vitro, mouse kinase); S24 APVRRRssANYRAYA in Troponin-I_N (in vivo and in vitro, mouse kinase)
- Trpv1 (transient receptor potential cation channel, subfamily V, member 1): S116 PRLYDRRsIFDAVAQ (in vitro)
